NAD(+) biosynthesis in Salmonella paratyphi A (strain AKU_12601)

Class: Cofactor biosynthesis

Sub-pathway: nicotinate D-ribonucleotide from nicotinate
Step 1 of 1: Nicotinate phosphoribosyltransferase, gene pncB (SSPA1667), UniProt B5BBM4, EC 6.3.4.21
  5-phospho-alpha-D-ribose 1-diphosphate + nicotinate + ATP + H2O = nicotinate beta-D-ribonucleotide + ADP + phosphate + diphosphate [RHEA:36163]
  Evidence for the pathway: by sequence model

Sub-pathway: deamido-NAD(+) from nicotinate D-ribonucleotide
Step 1 of 1: Probable nicotinate-nucleotide adenylyltransferase, gene nadD (SSPA1941), UniProt B5BCE9, EC 2.7.7.18
  nicotinate beta-D-ribonucleotide + ATP + H(+) = deamido-NAD(+) + diphosphate [RHEA:22860]
  Evidence for the pathway: by sequence model

Sub-pathway: NAD(+) from deamido-NAD(+) (ammonia route)
Step 1 of 1: NH(3)-dependent NAD(+) synthetase, gene nadE (SSPA1425), UniProt B5BA65, EC 6.3.1.5
  deamido-NAD(+) + NH4(+) + ATP = AMP + diphosphate + NAD(+) + H(+) [RHEA:21188]
  Evidence for the pathway: by sequence model

Sub-pathway: quinolinate from iminoaspartate
Step 1 of 1: Quinolinate synthase, gene nadA (SSPA1854), UniProt B5BC59, EC 2.5.1.72
  iminosuccinate + dihydroxyacetone phosphate => quinolinate + phosphate + 2 H2O + H(+) [RHEA:25888]
  Cofactors: [4Fe-4S] cluster
  Location: Cytoplasm
  Function: Catalyzes the condensation of iminoaspartate with dihydroxyacetone phosphate to form quinolinate.
  Evidence for the pathway: by sequence model
